Type: synthetic organic

Targets:
cyclin dependent kinase 19 [CDK19] (inhibitor, inhibition; pIC50 8.1; human; PMID 29937979)
cyclin dependent kinase 8 [CDK8] (inhibitor, inhibition; pIC50 7.8; human; PMID 29937979)

Ligand: JH-VIII-49